One subsystem of Koduru2022 - Leuconostoc mesenteroides subsp. mesenteroides ATCC 8293 (BioModels MODEL2311240001), a genome-scale metabolic model of Leuconostoc mesenteroides subsp. mesenteroides ATCC 8293: 45 reactions and 55 genes.

reaction | equation | compartment | EC | gene rule | PMID
alcohol dehydrogenase (glycerol) | D-Glyceraldehyde + H+ + NADH <=> Glycerol + NAD+ | cytoplasm | 1.1.1.1 | adhE or adhP | -
aryl-alcohol dehydrogenase | H+ + NADH + Phenylacetaldehyde <=> NAD+ + Phenylethyl alcohol | cytoplasm | 1.1.1.90 | LEUM_RS09795 or LEUM_RS09785 or LEUM_RS03410 or LEUM_RS05285 or LEUM_RS06420 or LEUM_RS04105 | -
NADH peroxidase | Hydrogen peroxide + H+ + NADH => 2 H2O + NAD+ | cytoplasm | 1.11.1.1 | LEUM_RS00490 | -
NADH oxidase H2O2 forming | H+ + NADH + Oxygen => Hydrogen peroxide + NAD+ | cytoplasm | 1.6.3.3 | LEUM_RS00490 | - Closed in the default model.
ferrocytochrome-c:hydrogen-peroxide oxidoreductase | 2 Ferrocytochrome c + Hydrogen peroxide + 2 H+ <=> 2 Ferricytochrome c + 2 H2O | cytoplasm | 1.11.1.5 | tpx | -
4,4'-diapophytoene:FAD oxidoreductase | 4,4'-Diapophytoene + 4 FAD + 4 H+ <=> 4,4'-Diapolycopene + 4 FADH2 | cytoplasm | 1.3.8.2 | LEUM_RS05100 | -
thioredoxin reductase (NADPH) | H+ + NADPH + Oxidized thioredoxin <=> NADP+ + Reduced thioredoxin | cytoplasm | 1.8.1.9 | LEUM_RS01435 or trxB or LEUM_RS07090 | -
Ferredoxin reductase (NADPH) | 2 oxidized ferredoxin + H+ + NADPH <=> 2 reduced ferredoxin + NADP+ | cytoplasm | 1.8.1.2 | LEUM_RS01435 | -
acetyl-CoA:phosphinothricin N-acetyltransferase | Acetyl-CoA + Glufosinate <=> CoA + H+ + N-Acetylphosphinothricin | cytoplasm | 2.3.1.183 | LEUM_RS06510 | -
Spermidine acetyltransferase | Acetyl-CoA + Spermidine => N1-Acetylspermidine + CoA + H+ | cytoplasm | 2.3.1.57 | LEUM_RS02765 | -
Spermidine acetyltransferase N8 | Acetyl-CoA + Spermidine => N8-Acetylspermidine + CoA + H+ | cytoplasm | 2.3.1.57 | LEUM_RS02765 | -
UDPglucose:poly(glycerol-phosphate) alpha-D-glucosyltransferase | (Glycerophosphate)n + UDPglucose <=> alpha-D-Glucosylpoly(glycerol phosphate) + H+ + Uridine diphosphate | cytoplasm | 2.4.1.52 | LEUM_RS00055 or LEUM_RS00060 | -
polyphosphate kinase | ATP + Diphosphate <=> ADP + Inorganic triphosphate | cytoplasm | 2.7.4.1 | LEUM_RS01175 | -
1D-myo-Inositol 1-phosphate phosphohydrolase | H2O + 1D-myo-Inositol 1-phosphate => myo-Inositol + Phosphate | cytoplasm | 3.1.3.25 | LEUM_RS06550 | -
hydrolysis of Leucylleucine in the small intestine for cellular uptake | H2O + Leucylleucine <=> 2 L-Leucine | cytoplasm | 3.4.11.1 | LEUM_RS08580 | -
soluble inorganic diphosphatase | H2O + Diphosphate => H+ + 2 Phosphate | cytoplasm | 3.6.1.1 | LEUM_RS06645 | -
ADP-ribose pyrophosphatase | ADPribose + H2O <=> AMP + 2 H+ + alpha-D-Ribose 5-phosphate | cytoplasm | 3.6.1.13 | LEUM_RS00725 or LEUM_RS01850 or LEUM_RS04435 | -
pseudouridylate synthase | alpha-D-Ribose 5-phosphate + Uracil => H2O + Pseudouridine 5'-phosphate | cytoplasm | 4.2.1.70 | truA or truB or LEUM_RS03315 or LEUM_RS06700 or LEUM_RS00235 or LEUM_RS06330 or LEUM_RS01995 | -
acylphosphatase | 3-Phospho-D-glyceroyl phosphate + H2O => 3-Phospho-D-glycerate + H+ + Phosphate | cytoplasm | 3.6.1.7 | LEUM_RS08430 | -
carboxylic acid dissociation | CO2 + H2O <=> carbonic acid | cytoplasm | 4.2.1.1 | LEUM_RS10095 | -
HCO3 equilibration reaction | CO2 + H2O <=> H+ + Bicarbonate | cytoplasm | 4.2.1.1 | LEUM_RS10095 | -
cysteine desulfurase / selenocysteine lyase | Pyridoxine 5'-phosphate + Selenocysteine <=> L-Alanine + 2 H+ + Pyridoxal 5'-phosphate + Selenide | cytoplasm | 4.4.1.16 | LEUM_RS09910 | -
arabinose-5-phosphate isomerase | D-Ribulose 5-phosphate <=> D-Arabinose 5-phosphate | cytoplasm | 5.3.1.13 | LEUM_RS03900 | -
3-deoxy -D-manno-octulosonic -acid 8-phosphate | D-Arabinose 5-phosphate + H2O + Phosphoenolpyruvate <=> 3-Deoxy-D-manno-octulosonate 8-phosphate + Phosphate | cytoplasm | 4.1.2.16 | kdsA | -
D-Alanine:poly(ribitol phosphate) ligase (AMP-forming) | D-Alanine + ATP + Poly-1,5-ribitol phosphate <=> O-D-Alanyl-poly(ribitol phosphate) + AMP + Diphosphate | cytoplasm | 6.1.1.13 | dltC and dltA | -
Asparaginyl-tRNA hydrolase | L-Asparaginyl-tRNA(Asn) + H2O => L-Asparagine + H+ + tRNA(Asp) | cytoplasm | 3.1.1.29 | pth | -
cysteine desulfurase | L-Cysteine + Unsulfurated sulfur carrier => L-Alanine + Sufurated sulfur carrier | cytoplasm | 2.8.1.7 | LEUM_RS09910 | -
L-alanyl-tRNA:undecaprenyl-diphospho-N-acetylmuramoyl-(N-acetylglucosamine)-L-alanyl-gamma-D-glutamyl-L-lysyl-D-alanyl-D-alanine N6-alanyltransferase | L-Alanyl-tRNA(Ala) + Undecaprenyl-diphospho-N-acetylmuramoyl-(N-acetylglucosamine)-L-alanyl-gamma-D-glutamyl-L-lysyl-D-alanyl-D-alanine <=> Undecaprenyl-diphospho-N-acetylmuramoyl-(N-acetylglucosamine)-L-alanyl-gamma-D-glutamyl-L-lysyl-(L-alanyl)-D-alanyl-D-alanine + tRNA(Ala) | cytoplasm | 2.3.2.10 | LEUM_RS08645 | -
exopolyphosphatase | H2O + Polyphosphate => 2 H+ + Phosphate | cytoplasm | 3.6.1.11 | ppx or LEUM_RS01170 | -
isochorismatase | H2O + Isochorismate => 2,3-Dihydro-2,3-dihydroxybenzoate + Pyruvate | cytoplasm | 3.3.2.1 | LEUM_RS01780 | -
MoaD:cysteine sulfur transferase | MPT synthase small subunit MoaD + ATP + L-Cysteine + H2O => MPT synthase sulfurylated small subunit (MoaD-SH) + AMP + Diphosphate + L-Serine | cytoplasm | - | LEUM_RS03385 | -
2-nitropropane dioxygenase | 2 2-Nitropropane + Oxygen => 2 Acetone + 2 H+ + 2 Nitrite | cytoplasm | 1.13.11.32 | LEUM_RS01505 | -
NADH oxidase (H2O forming) | 2 H+ + 2 NADH + Oxygen => 2 H2O + 2 NAD+ | cytoplasm | 1.6.3.3 | LEUM_RS10065 | -
2',3'-Cyclic UMP 3'-nucleotidohydrolase | 2(dash) 3(dash) Cyclic UMP + H2O <=> 3(dash)-UMP + H+ | cytoplasm | 3.1.4.16 | rny | -
2',3'-Cyclic CMP 3'-nucleotidohydrolase | 2(dash) 3(dash) Cyclic CMP + H2O <=> 3(dash)-CMP + H+ | cytoplasm | 3.1.4.16 | rny | -
2',3'-Cyclic AMP 3'-nucleotidohydrolase | 2(dash) 3(dash) Cyclic AMP + H2O <=> 3(dash)-AMP + H+ | cytoplasm | 3.1.4.16 | rny | -
2',3'-Cyclic GMP 3'-nucleotidohydrolase | 2(dash) 3(dash) Cyclic GMP + H2O <=> 3(dash)-GMP + H+ | cytoplasm | 3.1.4.16 | rny | -
phosphoglycolate phosphatase | 2-Phosphoglycolate + H2O => Glycolate + Phosphate | cytoplasm | 3.1.3.18 | LEUM_RS00200 | -
aldehyde dehydrogenase (D-glyceraldehyde, NAD) | D-Glyceraldehyde + H2O + NAD+ => (R)-Glycerate + 2 H+ + NADH | cytoplasm | 1.2.1.3 | LEUM_RS05320 | -
Acetamide amidohydrolase | Acetamide + H2O => Acetate + Ammonium | cytoplasm | 3.5.1.4 | LEUM_RS00090 | -
Choline dehydrogenase | Choline + NAD+ <=> Betaine aldehyde + H+ + NADH | cytoplasm | 1.1.99.1 | adhP or adhE | -
ferroxidase | 4 Ferrous ion + 4 H+ + Oxygen => 4 Fe3 + 2 H2O | cytoplasm | 1.16.3.1 | LEUM_RS10125 | -
galactarate hydro lyase 5 dehydro 4 deoxy D glucarate forming | D-Galactarate => 5-Dehydro-4-deoxy-D-glucarate + H2O | cytoplasm | 4.2.1.42 | rfbB | -
hydroxypyruvate carboxy lyase glycolaldehyde forming | H+ + Hydroxypyruvate <=> CO2 + Glycolaldehyde | cytoplasm | 4.1.1.40 | LEUM_RS05295 | -
ATP D ribose 5 phosphate 1 phosphotransferase | ATP + alpha-D-Ribose 1-phosphate <=> ADP + H+ + D-Ribose 1,5-bisphosphate | cytoplasm | 2.7.4.23 | LEUM_RS08705 | -

Genes: adhE, adhP, LEUM_RS09795, LEUM_RS09785, LEUM_RS03410, LEUM_RS05285, LEUM_RS06420, LEUM_RS04105, LEUM_RS00490, tpx, LEUM_RS05100, LEUM_RS01435, trxB, LEUM_RS07090, LEUM_RS06510, LEUM_RS02765, LEUM_RS00055, LEUM_RS00060, kdsA, LEUM_RS01175, LEUM_RS06550, LEUM_RS08580, LEUM_RS06645, LEUM_RS00725, LEUM_RS01850, LEUM_RS04435, LEUM_RS08430, LEUM_RS10095, LEUM_RS09910, LEUM_RS03900, dltC, dltA, pth, LEUM_RS08645, truA, truB, LEUM_RS03315, LEUM_RS06700, LEUM_RS00235, LEUM_RS06330, LEUM_RS01995, ppx, LEUM_RS01170, LEUM_RS01780, LEUM_RS03385, LEUM_RS01505, LEUM_RS10065, rny, LEUM_RS00200, LEUM_RS05320, LEUM_RS00090, LEUM_RS10125, rfbB, LEUM_RS05295, LEUM_RS08705

Subsystem: Not in pathways